6alpha-Hydroxygermacra-1(10),4,11(13)-trien-12-oate <=> Costunolide + H2O
KEGG reaction R12132

## Equation
6alpha-Hydroxygermacra-1(10),4,11(13)-trien-12-oate <=> Costunolide + H2O

## Compounds
  H2O (C00001, H2O)
  Costunolide (C09382, C15H20O2)
  6alpha-Hydroxygermacra-1(10),4,11(13)-trien-12-oate (C21922, C15H22O3)

## Enzymes
  costunolide synthase (EC 1.14.14.150)

## Comment
  spontaneous
  the second step of two-step reaction (see R09575, R12131+R12132)

## Cross-references
  RHEA: 56995
